Automatic matches of the figure's words to Homo sapiens gene names (unchecked): MATK, WDTC1

Caption: The simplified pathway of GA and CTK in liquorice. The key enzymes in metabolic pathways ① HMGR ② SQS ③ β-AS ④ IPT
Paper: Molecular marker of high glycyrrhizic acid content based on the SNPs of liquorice IPT gene. Yanpeng Li, et al. 3 Biotech. 2018 Feb;8(2):79. PMC5796932, Fig. 1
Pathway figure: The simplified pathway of GA and CTK in liquorice
